MNXR97273: Digalactosyldiacylglycerol synthase (n-C18 4)

Reaction: UDP + Digalactosyl-diacylglycerol(n-C18 4) = UDP-alpha-D-galactose + 1,2-Diacyl-3-beta-D-galactosyl-sn-glycerol (n-C18 4)
Not balanced or not checked.

The same reaction in each source database:
- BiGG DGDG184_6_9_12_15 (Digalactosyldiacylglycerol synthase (n-C18 4)): UDP C9H11N2O12P2 + Digalactosyl-diacylglycerol(n-C18 4) = UDPgalactose + 1,2-Diacyl-3-beta-D-galactosyl-sn-glycerol (n-C18 4)
